Tetrahydrofolate interconversion in Pseudomonas savastanoi pv. phaseolicola (strain 1448A / Race 6) (Pseudomonas syringae pv. phaseolicola (strain 1448A / Race 6))

Class: One-carbon metabolism

Member: Bifunctional protein FolD 1, gene folD1 (PSPPH_1687), UniProt Q48KZ8, EC 1.5.1.5, 3.5.4.9
  (6R)-5,10-methylene-5,6,7,8-tetrahydrofolate + NADP(+) = (6R)-5,10-methenyltetrahydrofolate + NADPH [RHEA:22812]
  (6R)-5,10-methenyltetrahydrofolate + H2O = (6R)-10-formyltetrahydrofolate + H(+) [RHEA:23700]
  Function: Catalyzes the oxidation of 5,10-methylenetetrahydrofolate to 5,10-methenyltetrahydrofolate and then the hydrolysis of 5,10-methenyltetrahydrofolate to 10-formyltetrahydrofolate.
  Evidence for the pathway: by sequence model
Member: Bifunctional protein FolD 2, gene folD2 (PSPPH_2961), UniProt Q48HJ1, EC 1.5.1.5, 3.5.4.9
  (6R)-5,10-methylene-5,6,7,8-tetrahydrofolate + NADP(+) = (6R)-5,10-methenyltetrahydrofolate + NADPH [RHEA:22812]
  (6R)-5,10-methenyltetrahydrofolate + H2O = (6R)-10-formyltetrahydrofolate + H(+) [RHEA:23700]
  Evidence for the pathway: by sequence model
Member: Serine hydroxymethyltransferase 1, gene glyA1 (PSPPH_4327), UniProt Q48DU7, EC 2.1.2.1
  (6R)-5,10-methylene-5,6,7,8-tetrahydrofolate + glycine + H2O = (6S)-5,6,7,8-tetrahydrofolate + L-serine [RHEA:15481]
  Cofactors: pyridoxal 5'-phosphate
  Location: Cytoplasm
  Evidence for the pathway: by sequence model
Member: Serine hydroxymethyltransferase 2, gene glyA2 (PSPPH_4750), UniProt Q48CP3, EC 2.1.2.1
  (6R)-5,10-methylene-5,6,7,8-tetrahydrofolate + glycine + H2O = (6S)-5,6,7,8-tetrahydrofolate + L-serine [RHEA:15481]
  Cofactors: pyridoxal 5'-phosphate
  Location: Cytoplasm
  Evidence for the pathway: by sequence model
